Pathway: glycolysis
Organism: Trypanosoma cruzi (strain CL Brener)

Class: Carbohydrate degradation

Sub-pathway: D-glyceraldehyde 3-phosphate and glycerone phosphate from D-glucose
Step 3 of 4: ATP-dependent 6-phosphofructokinase, gene pfk, UniProt Q4E657, EC 2.7.1.11
  beta-D-fructose 6-phosphate + ATP = beta-D-fructose 1,6-bisphosphate + ADP + H(+) [RHEA:16109] PMID:19820836, PMID:2946951
  Cofactors: Mg(2+)
  Regulation: Allosterically activated by AMP.
  Location: Glycosome
  Evidence for the pathway: by sequence model
